ModelSEED biochemistry: EC 1.1.5 (part 2 of 2)

150 reactions.

(S)-Malate:(acceptor) oxidoreductase (rxn00935): Oxaloacetate + FADH2 => FAD + L-Malate. EC 1.1.5.4; KEGG R01257; also called (S)-Malate:FAD oxidoreductase
(S)-malate:acceptor oxidoreductase (rxn05815): L-Malate + A <=> Oxaloacetate + AH2. EC 1.1.5.4; KEGG R00361; not balanced as written (MI:H:-2/N:-1/R:-1)
FAD-dependent malate dehydrogenase (rxn08900): L-Malate + Ubiquinone-8 => Oxaloacetate + Ubiquinol-8. EC 1.1.5.4, 1.1.99.16; MetaCyc MALATE-DEHYDROGENASE-ACCEPTOR-RXN; BiGG MDH2; Rhea 29083, 29084, 29085, 29086; also called (S)-malate:(acceptor) oxidoreductase; (S)-malate:quinone oxidoreductase; FAD-dependent malate-vitamin K reductase; L-malate-quinone oxidoreductase
FAD-dependent malate dehydrogenase (rxn20069): L-Malate + Quinones <=> Oxaloacetate + Reduced-Quinones. EC 1.1.5.4; MetaCyc MALATE-DEHYDROGENASE-ACCEPTOR-RXN; also called (S)-malate:(acceptor) oxidoreductase; (S)-malate:quinone oxidoreductase; FAD-dependent malate-vitamin K reductase; L-malate-quinone oxidoreductase
FAD-dependent malate dehydrogenase (rxn20112): L-Malate + Quinones <=> Oxaloacetate + Reduced-Quinones. EC 1.1.5.4; MetaCyc MALATE-DEHYDROGENASE-ACCEPTOR-RXN; also called (S)-malate:(acceptor) oxidoreductase; (S)-malate:quinone oxidoreductase; FAD-dependent malate-vitamin K reductase; L-malate-quinone oxidoreductase; obsolete duplicate of rxn20069
RXNI-3.c (rxn27006): L-Malate + Menaquinones <=> Oxaloacetate + Menaquinols. EC 1.1.5.4; MetaCyc RXNI-3
RXNI-3.e (rxn27007): L-Malate + Menaquinones <=> Oxaloacetate + Menaquinols. EC 1.1.5.4; MetaCyc RXNI-3; obsolete duplicate of rxn27006
FAD-dependent malate dehydrogenase (rxn36757): L-Malate + Vitamin K1 <=> Oxaloacetate + Phytonadiol. EC 1.1.5.4; MetaCyc MALATE-DEHYDROGENASE-ACCEPTOR-RXN; also called (S)-malate:(acceptor) oxidoreductase; (S)-malate:quinone oxidoreductase; FAD-dependent malate-vitamin K reductase; L-malate-quinone oxidoreductase
FAD-dependent malate dehydrogenase (rxn36758): L-Malate + p-Benzosemiquinone <=> Oxaloacetate + H+ + Quinol. EC 1.1.5.4; MetaCyc MALATE-DEHYDROGENASE-ACCEPTOR-RXN; also called (S)-malate:(acceptor) oxidoreductase; (S)-malate:quinone oxidoreductase; FAD-dependent malate-vitamin K reductase; L-malate-quinone oxidoreductase; not balanced as written (CI:1)
FAD-dependent malate dehydrogenase (rxn36759): L-Malate + 2-Demethylmenaquinone 8 <=> Oxaloacetate + 2-Demethylmenaquinol 8. EC 1.1.5.4; MetaCyc MALATE-DEHYDROGENASE-ACCEPTOR-RXN; also called (S)-malate:(acceptor) oxidoreductase; (S)-malate:quinone oxidoreductase; FAD-dependent malate-vitamin K reductase; L-malate-quinone oxidoreductase
FAD-dependent malate dehydrogenase (rxn36760): L-Malate + Demethylphylloquinone <=> Oxaloacetate + 3-phytyl-1,4-naphtoquinol. EC 1.1.5.4; MetaCyc MALATE-DEHYDROGENASE-ACCEPTOR-RXN; also called (S)-malate:(acceptor) oxidoreductase; (S)-malate:quinone oxidoreductase; FAD-dependent malate-vitamin K reductase; L-malate-quinone oxidoreductase
FAD-dependent malate dehydrogenase (rxn36761): L-Malate + Ubiquinone-9 => Oxaloacetate + ubiquinol(9). EC 1.1.5.4; MetaCyc MALATE-DEHYDROGENASE-ACCEPTOR-RXN; also called (S)-malate:(acceptor) oxidoreductase; (S)-malate:quinone oxidoreductase; FAD-dependent malate-vitamin K reductase; L-malate-quinone oxidoreductase
FAD-dependent malate dehydrogenase (rxn36762): L-Malate + Ubidecarenone => Oxaloacetate + ubiquinol(10). EC 1.1.5.4; MetaCyc MALATE-DEHYDROGENASE-ACCEPTOR-RXN; also called (S)-malate:(acceptor) oxidoreductase; (S)-malate:quinone oxidoreductase; FAD-dependent malate-vitamin K reductase; L-malate-quinone oxidoreductase
FAD-dependent malate dehydrogenase (rxn36763): L-Malate + Vitamin K1 <=> Oxaloacetate + Phytonadiol. EC 1.1.5.4; MetaCyc MALATE-DEHYDROGENASE-ACCEPTOR-RXN; also called (S)-malate:(acceptor) oxidoreductase; (S)-malate:quinone oxidoreductase; FAD-dependent malate-vitamin K reductase; L-malate-quinone oxidoreductase; obsolete duplicate of rxn36757
FAD-dependent malate dehydrogenase (rxn36764): L-Malate + p-Benzosemiquinone <=> Oxaloacetate + H+ + Quinol. EC 1.1.5.4; MetaCyc MALATE-DEHYDROGENASE-ACCEPTOR-RXN; also called (S)-malate:(acceptor) oxidoreductase; (S)-malate:quinone oxidoreductase; FAD-dependent malate-vitamin K reductase; L-malate-quinone oxidoreductase; not balanced as written (CI:1); obsolete duplicate of rxn36758
FAD-dependent malate dehydrogenase (rxn36765): L-Malate + 2-Demethylmenaquinone 8 <=> Oxaloacetate + 2-Demethylmenaquinol 8. EC 1.1.5.4; MetaCyc MALATE-DEHYDROGENASE-ACCEPTOR-RXN; also called (S)-malate:(acceptor) oxidoreductase; (S)-malate:quinone oxidoreductase; FAD-dependent malate-vitamin K reductase; L-malate-quinone oxidoreductase; obsolete duplicate of rxn36759
FAD-dependent malate dehydrogenase (rxn36766): L-Malate + Demethylphylloquinone <=> Oxaloacetate + 3-phytyl-1,4-naphtoquinol. EC 1.1.5.4; MetaCyc MALATE-DEHYDROGENASE-ACCEPTOR-RXN; also called (S)-malate:(acceptor) oxidoreductase; (S)-malate:quinone oxidoreductase; FAD-dependent malate-vitamin K reductase; L-malate-quinone oxidoreductase; obsolete duplicate of rxn36760
FAD-dependent malate dehydrogenase (rxn36767): L-Malate + Ubiquinone-8 => Oxaloacetate + Ubiquinol-8. EC 1.1.5.4, 1.1.99.16; MetaCyc MALATE-DEHYDROGENASE-ACCEPTOR-RXN; BiGG MDH2; Rhea 29083, 29084, 29085, 29086; also called (S)-malate:(acceptor) oxidoreductase; (S)-malate:quinone oxidoreductase; FAD-dependent malate-vitamin K reductase; L-malate-quinone oxidoreductase; obsolete duplicate of rxn08900
FAD-dependent malate dehydrogenase (rxn36768): L-Malate + Ubiquinone-9 => Oxaloacetate + ubiquinol(9). EC 1.1.5.4; MetaCyc MALATE-DEHYDROGENASE-ACCEPTOR-RXN; also called (S)-malate:(acceptor) oxidoreductase; (S)-malate:quinone oxidoreductase; FAD-dependent malate-vitamin K reductase; L-malate-quinone oxidoreductase; obsolete duplicate of rxn36761
FAD-dependent malate dehydrogenase (rxn36769): L-Malate + Ubidecarenone => Oxaloacetate + ubiquinol(10). EC 1.1.5.4; MetaCyc MALATE-DEHYDROGENASE-ACCEPTOR-RXN; also called (S)-malate:(acceptor) oxidoreductase; (S)-malate:quinone oxidoreductase; FAD-dependent malate-vitamin K reductase; L-malate-quinone oxidoreductase; obsolete duplicate of rxn36762
malate dehydrogenase (quinone) (rxn37602): 2 H+ + L-Malate + Plastoquinone A <=> Oxaloacetate + plastoquinol A. EC 1.1.5.4
malate dehydrogenase (quinone) (rxn37603): L-Malate + Ubiquinone-8 <=> Oxaloacetate + ubiquinol(8). EC 1.1.5.4
ethanol:quinone oxidoreductase (rxn16323): Ethanol + Q <=> Acetaldehyde + QH2. EC 1.1.5.5; KEGG R09479
alcohol:quinone oxidoreductase (rxn21330): Ethanol + Ubiquinones <=> Acetaldehyde + Ubiquinols. EC 1.1.5.5; MetaCyc RXN-11039; also called alcohol dehydrogenase (quinone); associated quinohaemoprotein alcohol dehydrogenase; type III ADH
alcohol:quinone oxidoreductase (rxn37034): Ethanol + Ubiquinone-8 => Acetaldehyde + Ubiquinol-8. EC 1.1.5.5; MetaCyc RXN-11039; also called alcohol dehydrogenase (quinone); associated quinohaemoprotein alcohol dehydrogenase; type III ADH
alcohol:quinone oxidoreductase (rxn37035): Ethanol + Ubiquinone-9 => Acetaldehyde + ubiquinol(9). EC 1.1.5.5; MetaCyc RXN-11039; also called alcohol dehydrogenase (quinone); associated quinohaemoprotein alcohol dehydrogenase; type III ADH
alcohol:quinone oxidoreductase (rxn37036): Ethanol + Ubidecarenone => Acetaldehyde + ubiquinol(10). EC 1.1.5.5; MetaCyc RXN-11039; also called alcohol dehydrogenase (quinone); associated quinohaemoprotein alcohol dehydrogenase; type III ADH
formate:quinone oxidoreductase (rxn16336): Formate + C15602 <=> CO2 + p-Hydroquinone. EC 1.1.5.6; KEGG R09494; not balanced as written (CPDFORMERROR)
formate dehydrogenase (menaquinone) (rxn19717): Formate [inside] + 2 H+ [outside] + Menaquinones [outside] <=> CO2 [inside] + H+ [inside] + Menaquinols [outside]. EC 1.1.5.6; MetaCyc FORMATEDEHYDROG-RXN; also called Formate dehydrogenase
nitrate-inducible formate dehydrogenase (rxn21537): Formate + H+ + ETR-Quinones <=> CO2 + ETR-Quinols. EC 1.1.5.6, 1.17.5.3; MetaCyc RXN-11237; also called FDH-N; Fdh-N; FdnGHI; formate dehydrogenase N
Formate dehydrogenase (rxn27863): Formate [inside] + 2 H+ [outside] + Menaquinones [outside] <=> CO2 [inside] + H+ [inside] + Menaquinols [outside]. EC 1.1.5.6; MetaCyc FORMATEDEHYDROG-RXN; also called formate dehydrogenase (menaquinone); obsolete duplicate of rxn19717, rxn37680
nitrate-inducible formate dehydrogenase (rxn37048): Formate + H+ + Vitamin K1 <=> CO2 + Phytonadiol. EC 1.1.5.6; MetaCyc RXN-11237; also called FDH-N; Fdh-N; FdnGHI; formate dehydrogenase N
nitrate-inducible formate dehydrogenase (rxn37049): Formate + H+ + 2-Demethylmenaquinone 8 => CO2 + 2-Demethylmenaquinol 8. EC 1.1.5.6; MetaCyc RXN-11237; also called FDH-N; Fdh-N; FdnGHI; formate dehydrogenase N
nitrate-inducible formate dehydrogenase (rxn37050): Formate + H+ + Ubiquinone-8 => CO2 + Ubiquinol-8. EC 1.1.5.6; MetaCyc RXN-11237; also called FDH-N; Fdh-N; FdnGHI; formate dehydrogenase N
nitrate-inducible formate dehydrogenase (rxn37051): Formate + H+ + Ubiquinone-9 => CO2 + ubiquinol(9). EC 1.1.5.6; MetaCyc RXN-11237; also called FDH-N; Fdh-N; FdnGHI; formate dehydrogenase N
nitrate-inducible formate dehydrogenase (rxn37052): Formate + H+ + Ubidecarenone => CO2 + ubiquinol(10). EC 1.1.5.6; MetaCyc RXN-11237; also called FDH-N; Fdh-N; FdnGHI; formate dehydrogenase N
formate dehydrogenase (menaquinone) (rxn37680): Formate [inside] + 2 H+ [outside] + Menaquinones [outside] <=> CO2 [inside] + H+ [inside] + Menaquinols [outside]. EC 1.1.5.6; MetaCyc FORMATEDEHYDROG-RXN; also called Formate dehydrogenase; obsolete duplicate of rxn19717, rxn27863
cyclic alcohol:quinone oxidoreductase (rxn16590): Cyclic secondary alcohol + C15602 <=> Cyclic ketone + p-Hydroquinone. EC 1.1.5.7; KEGG R09742; not balanced as written (CPDFORMERROR)
cyclic alcohol dehydrogenase (quinone) (rxn21567): Cyclic-Alcohols + Quinones <=> Cyclic-Ketones + Reduced-Quinones. EC 1.1.5.7; MetaCyc RXN-11239; also called MCAD; cyclic alcohol dehydrogenase; cyclic alcohol:quinone oxidoreductase; not balanced as written (CPDFORMERROR)
unnamed reaction (rxn47032): Cyclic-Alcohols + Quinones <=> Cyclic-Ketones. EC 1.1.5.7; MetaCyc RXN-11239; not balanced as written (CPDFORMERROR)
Quinate:pyrroloquinoline-quinone 3-oxidoreductase (rxn01364): Pyrroloquinoline-quinone + Quinate => 5-Dehydroquinate + PQQH2. EC 1.1.5.8, 1.1.99.25; KEGG R01873; BiGG QUIDH; also called Quinate:pyrroloquinoline-quinone 5-oxidoreductase; quinate dehydrogenase (pyrroloquinoline-quinone)
Shikimate:pyrroloquinoline-quinone 3-oxidoreductase (rxn01742): Pyrroloquinoline-quinone + Shikimate => PQQH2 + 3-Dehydroshikimate. EC 1.1.5.8, 1.1.99.25; KEGG R02415; also called Shikimate:pyrroloquinoline-quinone 5-oxidoreductase; shikimate dehydrogenase, pqq
quinate:quinone 3-oxidoreductase (rxn16165): Quinate + C15602 <=> 5-Dehydroquinate + p-Hydroquinone. EC 1.1.5.8; KEGG R09322; not balanced as written (CPDFORMERROR)
quinate dehydrogenase (quinone) (rxn16901): Quinate + Quinones <=> 5-Dehydroquinate + Reduced-Quinones. EC 1.1.5.8; MetaCyc 1.1.99.25-RXN; also called NAD(P)+-independent quinate dehydrogenase; quinate:pyrroloquinoline-quinone 5-oxidoreductase; quinate:quinol 3-oxidoreductase
quinate dehydrogenase (quinone) (rxn16947): Quinate + Quinones <=> 5-Dehydroquinate + Reduced-Quinones. EC 1.1.5.8; MetaCyc 1.1.99.25-RXN; also called NAD(P)+-independent quinate dehydrogenase; quinate:pyrroloquinoline-quinone 5-oxidoreductase; quinate:quinol 3-oxidoreductase; obsolete duplicate of rxn16901
SHIKIMATE-PQQ-RXN.c (rxn27111): Shikimate + Quinones <=> 3-Dehydroshikimate + Reduced-Quinones. EC 1.1.5.8; MetaCyc SHIKIMATE-PQQ-RXN
SHIKIMATE-PQQ-RXN.e (rxn27157): Shikimate + Quinones <=> 3-Dehydroshikimate + Reduced-Quinones. EC 1.1.5.8; MetaCyc SHIKIMATE-PQQ-RXN; obsolete duplicate of rxn27111
quinate dehydrogenase (quinone) (rxn35592): Quinate + Vitamin K1 <=> 5-Dehydroquinate + Phytonadiol. EC 1.1.5.8; MetaCyc 1.1.99.25-RXN; also called NAD(P)+-independent quinate dehydrogenase; quinate:pyrroloquinoline-quinone 5-oxidoreductase; quinate:quinol 3-oxidoreductase
quinate dehydrogenase (quinone) (rxn35593): Quinate + p-Benzosemiquinone <=> H+ + Quinol + 5-Dehydroquinate. EC 1.1.5.8; MetaCyc 1.1.99.25-RXN; also called NAD(P)+-independent quinate dehydrogenase; quinate:pyrroloquinoline-quinone 5-oxidoreductase; quinate:quinol 3-oxidoreductase; not balanced as written (CI:1)
quinate dehydrogenase (quinone) (rxn35594): Quinate + 2-Demethylmenaquinone 8 <=> 5-Dehydroquinate + 2-Demethylmenaquinol 8. EC 1.1.5.8; MetaCyc 1.1.99.25-RXN; also called NAD(P)+-independent quinate dehydrogenase; quinate:pyrroloquinoline-quinone 5-oxidoreductase; quinate:quinol 3-oxidoreductase
quinate dehydrogenase (quinone) (rxn35595): Quinate + Demethylphylloquinone <=> 5-Dehydroquinate + 3-phytyl-1,4-naphtoquinol. EC 1.1.5.8; MetaCyc 1.1.99.25-RXN; also called NAD(P)+-independent quinate dehydrogenase; quinate:pyrroloquinoline-quinone 5-oxidoreductase; quinate:quinol 3-oxidoreductase
quinate dehydrogenase (quinone) (rxn35596): Quinate + Ubiquinone-8 => 5-Dehydroquinate + Ubiquinol-8. EC 1.1.5.8; MetaCyc 1.1.99.25-RXN; also called NAD(P)+-independent quinate dehydrogenase; quinate:pyrroloquinoline-quinone 5-oxidoreductase; quinate:quinol 3-oxidoreductase
quinate dehydrogenase (quinone) (rxn35597): Quinate + Ubiquinone-9 => 5-Dehydroquinate + ubiquinol(9). EC 1.1.5.8; MetaCyc 1.1.99.25-RXN; also called NAD(P)+-independent quinate dehydrogenase; quinate:pyrroloquinoline-quinone 5-oxidoreductase; quinate:quinol 3-oxidoreductase
quinate dehydrogenase (quinone) (rxn35598): Quinate + Ubidecarenone => 5-Dehydroquinate + ubiquinol(10). EC 1.1.5.8; MetaCyc 1.1.99.25-RXN; also called NAD(P)+-independent quinate dehydrogenase; quinate:pyrroloquinoline-quinone 5-oxidoreductase; quinate:quinol 3-oxidoreductase
quinate dehydrogenase (quinone) (rxn35599): Quinate + Vitamin K1 <=> 5-Dehydroquinate + Phytonadiol. EC 1.1.5.8; MetaCyc 1.1.99.25-RXN; also called NAD(P)+-independent quinate dehydrogenase; quinate:pyrroloquinoline-quinone 5-oxidoreductase; quinate:quinol 3-oxidoreductase; obsolete duplicate of rxn35592
quinate dehydrogenase (quinone) (rxn35600): Quinate + p-Benzosemiquinone <=> H+ + Quinol + 5-Dehydroquinate. EC 1.1.5.8; MetaCyc 1.1.99.25-RXN; also called NAD(P)+-independent quinate dehydrogenase; quinate:pyrroloquinoline-quinone 5-oxidoreductase; quinate:quinol 3-oxidoreductase; not balanced as written (CI:1); obsolete duplicate of rxn35593
quinate dehydrogenase (quinone) (rxn35601): Quinate + 2-Demethylmenaquinone 8 <=> 5-Dehydroquinate + 2-Demethylmenaquinol 8. EC 1.1.5.8; MetaCyc 1.1.99.25-RXN; also called NAD(P)+-independent quinate dehydrogenase; quinate:pyrroloquinoline-quinone 5-oxidoreductase; quinate:quinol 3-oxidoreductase; obsolete duplicate of rxn35594
quinate dehydrogenase (quinone) (rxn35602): Quinate + Demethylphylloquinone <=> 5-Dehydroquinate + 3-phytyl-1,4-naphtoquinol. EC 1.1.5.8; MetaCyc 1.1.99.25-RXN; also called NAD(P)+-independent quinate dehydrogenase; quinate:pyrroloquinoline-quinone 5-oxidoreductase; quinate:quinol 3-oxidoreductase; obsolete duplicate of rxn35595
quinate dehydrogenase (quinone) (rxn35603): Quinate + Ubiquinone-8 => 5-Dehydroquinate + Ubiquinol-8. EC 1.1.5.8; MetaCyc 1.1.99.25-RXN; also called NAD(P)+-independent quinate dehydrogenase; quinate:pyrroloquinoline-quinone 5-oxidoreductase; quinate:quinol 3-oxidoreductase; obsolete duplicate of rxn35596
quinate dehydrogenase (quinone) (rxn35604): Quinate + Ubiquinone-9 => 5-Dehydroquinate + ubiquinol(9). EC 1.1.5.8; MetaCyc 1.1.99.25-RXN; also called NAD(P)+-independent quinate dehydrogenase; quinate:pyrroloquinoline-quinone 5-oxidoreductase; quinate:quinol 3-oxidoreductase; obsolete duplicate of rxn35597
quinate dehydrogenase (quinone) (rxn35605): Quinate + Ubidecarenone => 5-Dehydroquinate + ubiquinol(10). EC 1.1.5.8; MetaCyc 1.1.99.25-RXN; also called NAD(P)+-independent quinate dehydrogenase; quinate:pyrroloquinoline-quinone 5-oxidoreductase; quinate:quinol 3-oxidoreductase; obsolete duplicate of rxn35598
SHIKIMATE-PQQ-RXN.c.metaexp.2-METHYL-3-PHYTYL-14-NAPHTHOQUINONE_CPD-12831 (rxn37547): Shikimate + Vitamin K1 <=> 3-Dehydroshikimate + Phytonadiol. EC 1.1.5.8; MetaCyc SHIKIMATE-PQQ-RXN
SHIKIMATE-PQQ-RXN.c.metaexp.BENZOSEMIQUINONE_HYDROQUINONE (rxn37548): Shikimate + p-Benzosemiquinone <=> H+ + Quinol + 3-Dehydroshikimate. EC 1.1.5.8; MetaCyc SHIKIMATE-PQQ-RXN; not balanced as written (CI:1)
SHIKIMATE-PQQ-RXN.c.metaexp.CPD-12115_DEMETHYLMENAQUINONE (rxn37549): Shikimate + 2-Demethylmenaquinone 8 <=> 3-Dehydroshikimate + 2-Demethylmenaquinol 8. EC 1.1.5.8; MetaCyc SHIKIMATE-PQQ-RXN
SHIKIMATE-PQQ-RXN.c.metaexp.CPD-12830_CPD-6947 (rxn37550): Shikimate + Demethylphylloquinone <=> 3-Dehydroshikimate + 3-phytyl-1,4-naphtoquinol. EC 1.1.5.8; MetaCyc SHIKIMATE-PQQ-RXN
SHIKIMATE-PQQ-RXN.c.metaexp.CPD-9956_UBIQUINONE-8 (rxn37551): Shikimate + Ubiquinone-8 => 3-Dehydroshikimate + Ubiquinol-8. EC 1.1.5.8; MetaCyc SHIKIMATE-PQQ-RXN
SHIKIMATE-PQQ-RXN.c.metaexp.CPD-9957_UBIQUINONE-9 (rxn37552): Shikimate + Ubiquinone-9 => 3-Dehydroshikimate + ubiquinol(9). EC 1.1.5.8; MetaCyc SHIKIMATE-PQQ-RXN
SHIKIMATE-PQQ-RXN.c.metaexp.CPD-9958_UBIQUINONE-10 (rxn37553): Shikimate + Ubidecarenone => 3-Dehydroshikimate + ubiquinol(10). EC 1.1.5.8; MetaCyc SHIKIMATE-PQQ-RXN
SHIKIMATE-PQQ-RXN.e.metaexp.2-METHYL-3-PHYTYL-14-NAPHTHOQUINONE_CPD-12831 (rxn37554): Shikimate + Vitamin K1 <=> 3-Dehydroshikimate + Phytonadiol. EC 1.1.5.8; MetaCyc SHIKIMATE-PQQ-RXN; obsolete duplicate of rxn37547
SHIKIMATE-PQQ-RXN.e.metaexp.BENZOSEMIQUINONE_HYDROQUINONE (rxn37555): Shikimate + p-Benzosemiquinone <=> H+ + Quinol + 3-Dehydroshikimate. EC 1.1.5.8; MetaCyc SHIKIMATE-PQQ-RXN; not balanced as written (CI:1); obsolete duplicate of rxn37548
SHIKIMATE-PQQ-RXN.e.metaexp.CPD-12115_DEMETHYLMENAQUINONE (rxn37556): Shikimate + 2-Demethylmenaquinone 8 <=> 3-Dehydroshikimate + 2-Demethylmenaquinol 8. EC 1.1.5.8; MetaCyc SHIKIMATE-PQQ-RXN; obsolete duplicate of rxn37549
SHIKIMATE-PQQ-RXN.e.metaexp.CPD-12830_CPD-6947 (rxn37557): Shikimate + Demethylphylloquinone <=> 3-Dehydroshikimate + 3-phytyl-1,4-naphtoquinol. EC 1.1.5.8; MetaCyc SHIKIMATE-PQQ-RXN; obsolete duplicate of rxn37550
SHIKIMATE-PQQ-RXN.e.metaexp.CPD-9956_UBIQUINONE-8 (rxn37558): Shikimate + Ubiquinone-8 => 3-Dehydroshikimate + Ubiquinol-8. EC 1.1.5.8; MetaCyc SHIKIMATE-PQQ-RXN; obsolete duplicate of rxn37551
SHIKIMATE-PQQ-RXN.e.metaexp.CPD-9957_UBIQUINONE-9 (rxn37559): Shikimate + Ubiquinone-9 => 3-Dehydroshikimate + ubiquinol(9). EC 1.1.5.8; MetaCyc SHIKIMATE-PQQ-RXN; obsolete duplicate of rxn37552
SHIKIMATE-PQQ-RXN.e.metaexp.CPD-9958_UBIQUINONE-10 (rxn37560): Shikimate + Ubidecarenone => 3-Dehydroshikimate + ubiquinol(10). EC 1.1.5.8; MetaCyc SHIKIMATE-PQQ-RXN; obsolete duplicate of rxn37553
unnamed reaction (rxn42956): Quinate + Quinones <=> (nothing). EC 1.1.5.8; MetaCyc 1.1.99.25-RXN; not balanced as written (MI:C:-13/H:-11/O:-8/R:-4|CI:1)
D-glucose:quinone 1-oxidoreductase (rxn39262): D-Glucose + C15602 <=> Gluconolactone + p-Hydroquinone. EC 1.1.5.9; KEGG R00305; not balanced as written (CPDFORMERROR)
unnamed reaction (rxn42829): D-Glucose [outside] + 2 H+ [inside] + ETR-Quinones [inside] <=> 2 H+ [outside] + Gluconolactone [outside] + ETR-Quinols [inside]. EC 1.1.5.9; MetaCyc GLUCOSE-DEHYDROGENASE-ACCEPTOR-RXN
(R)-2-hydroxyacid:quinone oxidoreductase (rxn40373): (R)-2-Hydroxyacid + C15602 <=> 2-Oxo acid + p-Hydroquinone. EC 1.1.5.10; KEGG R10625; not balanced as written (CPDFORMERROR)
unnamed reaction (rxn48157): (R)-2-Hydroxyacid + ETR-Quinones <=> H+ + 2-Oxo acid + ETR-Quinols. EC 1.1.5.10; MetaCyc RXN-14931
unnamed reaction (rxn45444): n-Butanol + ETR-Quinones <=> Butanal + ETR-Quinols. EC 1.1.5.11; MetaCyc RXN-17641
unnamed reaction (rxn45887): D-Lactate + Ubiquinones <=> Pyruvate + Ubiquinols. EC 1.1.5.12; MetaCyc DLACTDEHYDROGFAD-RXN